Data on one enzyme class from the literature (BRENDA) (part 1 of 9)
Reaction: ATP + (deoxyribonucleotide)n-3'-hydroxyl + 5'-phospho-(deoxyribonucleotide)m = (deoxyribonucleotide)n+m + AMP + beta-nicotinamide D-nucleotide

Reaction and mechanism:
- ATP + (deoxyribonucleotide)n-3'-hydroxyl + 5'-phospho-(deoxyribonucleotide)m = (deoxyribonucleotide)n+m + AMP + beta-nicotinamide D-nucleotide (3 steps of reaction: 1. adenylation of the ligase in the presence of NAD+, 2. transferring the adenylate moiety to the 5'-phosphate of the nicked DNA substrate, 3. sealing the nick through the formation of a phosphodiester bond); Thermus thermophilus, Aquifex pyrophilus, Bacillus subtilis, Aquifex aeolicus, Melanoplus sanguinipes, Amsacta moorei entomopoxvirus, Thermus filiformis, Escherichia coli, Thermus scotoductus, Pseudoalteromonas haloplanktis, Thermus aquaticus, Staphylococcus aureus, Geobacillus stearothermophilus [Luo 1996, Lim 2001a, Cao 2002, Lee 2000b, Georlette 2000, Lim 2001b, Kaczmarek 2001, Sriskanda 2001a, Sriskanda 2002, Brotz-Oesterhelt 2003, Georlette 2003, Timson 1999, Sriskanda 1999, Tong 2000, Sriskanda 2001b, Singleton 1999]
- ATP + (deoxyribonucleotide)n-3'-hydroxyl + 5'-phospho-(deoxyribonucleotide)m = (deoxyribonucleotide)n+m + AMP + beta-nicotinamide D-nucleotide (mechanism, the initial step is most likely a nucleophilic attack of the epsilon-amino group of a Lys on the adenylyl phosphorus of NAD+); Escherichia coli [Engler 1982, Higgins 1979]
- ATP + (deoxyribonucleotide)n-3'-hydroxyl + 5'-phospho-(deoxyribonucleotide)m = (deoxyribonucleotide)n+m + AMP + beta-nicotinamide D-nucleotide (the second step is the transfer of the AMP moiety from the enzyme to the 5'-phosphoryl of the DNA substrate, recreating a diphosphate linkage and thereby preserving the high-energy bond. The third step is the nucleophilic attack of the adjacent 3'-hydroxyl group to form a phosphodiester bond and eliminate AMP); Escherichia coli [Higgins 1979]
- ATP + (deoxyribonucleotide)n-3'-hydroxyl + 5'-phospho-(deoxyribonucleotide)m = (deoxyribonucleotide)n+m + AMP + beta-nicotinamide D-nucleotide 3 steps of reaction: 1. adenylation of the ligase in the presence of NAD+, 2. transferring the adenylate moiety to the 5'-phosphate of the nicked DNA substrate, 3. sealing the nick through the formation of a phosphodiester bond; Thermus filiformis [Lee 2000a]

Natural substrates and products:
- ATP + (deoxyribonucleotide)n + (deoxyribonucleotide)m -> AMP + diphosphate + (deoxyribonucleotide)n+m (NAD+-dependent DNA ligase LigN is non-essential for cell viability. Haloferax volcanii also encodes the ATP-dependent DNA ligase LigA. As with LigN, LigA is also non-essential for cell viability. Simultaneous inactivation of both proteins is lethal, however, indicating that they share an essential function); Haloferax volcanii [Zhao 2006]
- NAD+ + (deoxyribonucleotide)n + (deoxyribonucleotide)m -> ?; Salmonella enterica subsp. enterica serovar Typhimurium, Bacillus subtilis [Engler 1982]
- NAD+ + (deoxyribonucleotide)n + (deoxyribonucleotide)m -> ? (DNA ligase plays the key role in DNA replication of joining the nascent small pieces of DNA at the replication fork. The enzyme participates in the synthesis and repair of DNA); Escherichia coli [Higgins 1979]
- NAD+ + (deoxyribonucleotide)n + (deoxyribonucleotide)m -> ? (joining of short DNA fragments formed during DNA replication and so enabling DNA synthesis to progress in an overall 3'-5' direction on the antiparallel strand of the double helix, while continual 5'-3' synthesis proceeds on the other strand. Plays a role during genetic recombination and in the repair of UV-damaged DNA); Salmonella enterica subsp. enterica serovar Typhimurium, Bacillus subtilis, Thermus thermophilus, Escherichia coli [Maunders 1993]
- NAD+ + (deoxyribonucleotide)n + (deoxyribonucleotide)m -> ? (the enzyme is indispensable for normal cell growth and inviability of mutants seems to be primarily the result of an inability to seal Okazaki fragments); Escherichia coli [Engler 1982]
- NAD+ + (deoxyribonucleotide)n + (deoxyribonucleotide)m -> ? (the enzyme plays a pivotal role in DNA replication, repair and recombination); Thermus thermophilus [Luo 1996]
- NAD+ + (deoxyribonucleotide)n + (deoxyribonucleotide)m -> AMP + beta-nicotinamide D-ribonucleotide + (deoxyribonucleotide)n+m; Thermus aquaticus, Thermus thermophilus, Brachyspira hyodysenteriae, Amsacta moorei entomopoxvirus, Acanthamoeba polyphaga Mimivirus, Aquifex aeolicus VF5, Sorangium cellulosum, Acidithiobacillus ferrooxidans ATCC 23270, Melanoplus sanguinipes entomopoxvirus, Invertebrate iridescent virus 6, Aedes taeniorhynchus iridescent virus, Ralstonia phage phiRSL1, Lentisphaera araneosa HTCC2155, Marinobacter sp. ELB17, Desulfatibacillum alkenivorans AK-01, Desulfuromonas acetoxidans DSM 684, Natronomonas pharaonis DSM 2160, Haloquadratum walsbyi DSM 16790, Ostreococcus lucimarinus CCE9901, Rickettsia felis URRWXCal2, Methylacidiphilum infernorum V4, Nitratiruptor sp. SB155-2, Candidatus Blochmannia floridanus, Leptotrichia buccalis C-1013-b, Dictyostelium discoideum AX4, Borrelia hermsii HS1, Bacillus thuringiensis Bt407, Clostridium carboxidivorans P7, Plesiocystis pacifica SIR-1 [Ignatov 2009, Yutin 2009]
- NAD+ + (deoxyribonucleotide)n + (deoxyribonucleotide)m -> AMP + nicotinamide nucleotide + (deoxyribonucleotide)n+m; Thermus sp., Thermus sp. TAK16D [Feng 2007]
- NAD+ + (deoxyribonucleotide)n + (deoxyribonucleotide)m -> AMP + nicotinamide nucleotide + (deoxyribonucleotide)n+m (DNA-repair, phosphodiester bond formation between adjacent 5'-phosphate and 3'-hydroxyl groups in double-stranded DNA); Aquifex pyrophilus, Bacillus subtilis, Aquifex aeolicus, Melanoplus sanguinipes, Amsacta moorei entomopoxvirus, Thermus filiformis, Escherichia coli, Thermus scotoductus, Pseudoalteromonas haloplanktis, Thermus aquaticus, Staphylococcus aureus, Geobacillus stearothermophilus, Mycobacterium tuberculosis, Streptomyces coelicolor, Streptomyces coelicolor A3(2), Mycobacterium tuberculosis H37Rv [Lim 2001a, Cao 2002, Lee 2000b, Georlette 2000, Lim 2001b, Kaczmarek 2001, Sriskanda 2001a, Sriskanda 2002, Brotz-Oesterhelt 2003, Georlette 2003, Timson 1999, Sriskanda 1999, Tong 2000, Sriskanda 2001b, Wilkinson 2003, Singleton 1999]
- NAD+ + (deoxyribonucleotide)n + (deoxyribonucleotide)m -> AMP + nicotinamide nucleotide + (deoxyribonucleotide)n+m (LigA is essential for growth of Mycobacterium tuberculosis); Mycobacterium tuberculosis [Gong 2004]
- NAD+ + (deoxyribonucleotide)n + (deoxyribonucleotide)m -> AMP + nicotinamide nucleotide + (deoxyribonucleotide)n+m (although NAD+-dependent DNA ligase is essential for mycobacterial viability, only low levels of protein are required for growth); Mycolicibacterium smegmatis [Korycka-Machala 2007]
- NAD+ + (deoxyribonucleotide)n + (deoxyribonucleotide)m; comment, then products: DNA-repair, phosphodiester bond formation between adjacent 5'-phosphate and 3'-hydroxyl groups in double-stranded DNA AMP + nicotinamide nucleotide + (deoxyribonucleotide)n+m; Thermus filiformis [Lee 2000a]
- NAD+ + (deoxyribonucleotide)n-3'-hydroxyl + 5'-phospho-(deoxyribonucleotide)m -> (deoxyribonucleotide)n+m + AMP + beta-nicotinamide D-nucleotide; Escherichia coli, Wolbachia sp. subsp. Brugia malayi, Wolbachia sp. subsp. Brugia malayi TRS, Staphylococcus aureus, Haemophilus influenzae, Streptococcus pneumoniae, Haemophilus influenzae ARM158, Escherichia coli ARC524, Streptococcus pneumoniae ARC548, Staphylococcus aureus ARC561, Mycobacterium tuberculosis, Mycoplasma pneumoniae, Gluconobacter oxydans, Desulfovibrio vulgaris, Thermotoga maritima, Syntrophotalea carbinolica, Oleidesulfovibrio alaskensis, Synechococcus elongatus, Lawsonia intracellularis, Haloferax volcanii, Mycobacterium tuberculosis H37Rv, Streptococcus pneumoniae ATCC 10813, Staphylococcus aureus ATCC 29213 [Jiang 2014, Shrivastava 2015, Murphy-Benenato 2015, Pergolizzi 2016, Shapiro 2014, Sorci 2014, Giroux 2015, Korycka-Machala 2017, Chauleau 2016, Konomura 2017, Yadav 2015, Pergolizzi 2015, Hale 2015]
- NAD+ + deoxyribonucleotide -> AMP + nicotinamide nucleotide + (deoxyribonucleotide)n+m; Streptococcus pneumoniae [Jahic 2012]

Enzyme: EC 6.5.1.2: DNA ligase (NAD+).
Class: Ligases > Forming phosphoric-ester bonds > Ligases that form phosphoric-ester bonds (only sub-subclass identified to date)
Synonyms: Polynucleotide ligase, DNA repair enzyme, DNA joinase, DNA ligase, Deoxyribonucleic ligase, Deoxyribonucleate ligase, DNA-joining enzyme, Deoxyribonucleic-joining enzyme, Deoxyribonucleic repair enzyme, Deoxyribonucleic joinase, Deoxyribonucleic acid joinase, Deoxyribonucleic acid ligase, Synthetase, polydeoxyribonucleotide (nicotinamide adenine dinucleotide), Ligase, polynucleotide (nicotinamide adenine dinucleotide), Polydeoxyribonucleotide synthase (NAD+), DNA ligase (NAD), Polynucleotide synthetase (nicotinamide adenine dinucleotide), Polynucleotide synthetase, Polydeoxyribonucleotide synthase [NAD+], Tfi DNA ligase, Tth DNA ligase, T4 DNA ligase, NAD+-dependent DNA ligase, LigA, MsEPV DNA ligase, Rv3014c, MtuLigA, MimiLIG, LigN, NAD(+)-dependent DNA ligase, NAD-dependent DNA ligase, Taq DNA ligase, NAD+ dependent DNA ligase, wBm-LigA, NDL, beta-NAD+ -dependent DNA ligase, beta-NAD+-dependent DNA ligase, NAD+ DNA ligase, NAD+-dependent DNA ligase A
Protein:
- Bacillus subtilis, Escherichia coli, Salmonella enterica subsp. enterica serovar Typhimurium, Thermus thermophilus, Bacillus amyloliquefaciens, Helicobacter pylori, Thermus scotoductus, Thermus filiformis, Aquifex pyrophilus, Thermus aquaticus, Staphylococcus aureus, Geobacillus stearothermophilus, Mycobacterium tuberculosis, Mycobacterium tuberculosis H37Rv, Streptomyces coelicolor, Streptomyces coelicolor A3(2), Thermus sp. AK16D, Melanoplus sanguinipes, Thermus thermophilus HB8, Thermus sp., Thermus sp. TAK16D, Mycolicibacterium smegmatis, Haloferax volcanii, Deinococcus radiodurans, Mimivirus, Enterococcus faecalis, Streptococcus pneumoniae, Acanthamoeba polyphaga Mimivirus, Acidithiobacillus ferrooxidans ATCC 23270, Aedes taeniorhynchus iridescent virus, Amsacta moorei entomopoxvirus, Aquifex aeolicus VF5, Bacillus thuringiensis Bt407, Borrelia hermsii HS1, Brachyspira hyodysenteriae, Candidatus Blochmannia floridanus, Clostridium carboxidivorans P7, Desulfatibacillum alkenivorans AK-01, Desulfuromonas acetoxidans DSM 684, Dictyostelium discoideum AX4, Haloquadratum walsbyi DSM 16790, Invertebrate iridescent virus 6, Lentisphaera araneosa HTCC2155, Leptotrichia buccalis C-1013-b, Marinobacter sp. ELB17, Melanoplus sanguinipes entomopoxvirus, Methylacidiphilum infernorum V4, Natronomonas pharaonis DSM 2160, Nitratiruptor sp. SB155-2, Ostreococcus lucimarinus CCE9901, Plesiocystis pacifica SIR-1, Ralstonia phage phiRSL1, Rickettsia felis URRWXCal2, Sorangium cellulosum, Tequatrovirus T4, Escherichia coli MG1655, Haemophilus influenzae, Haemophilus influenzae KW20, Mycoplasma pneumoniae, Mycoplasma pneumoniae M29, Staphylococcus aureus RN4220, Thermotoga maritima, Thermotoga maritima ATCC 43589, Wolbachia endosymbiont of Brugia malayi, Escherichia coli ARC524, Haemophilus influenzae ARM158, Staphylococcus aureus ARC561, Streptococcus pneumoniae ARC548, Desulfovibrio vulgaris, Gluconobacter oxydans, Lawsonia intracellularis, Oleidesulfovibrio alaskensis, Synechococcus elongatus, Syntrophotalea carbinolica, Staphylococcus aureus ATCC 29213, Streptococcus pneumoniae ATCC 10813 [Engler 1982, Maunders 1993, Takahashi 1986, Hayashi 1985, Takahashi 1984, Zimmerman 1983, Higgins 1979, Shibata 1978, Modrich 1973, Nozaki 1997, Thorbjarnardottir 1995, Jonsson 1994, Lee 2000a, Lim 2001a, Georlette 2000, Lim 2001b, Kaczmarek 2001, Sriskanda 2002, Brotz-Oesterhelt 2003, Georlette 2003, Timson 1999, Sriskanda 1999, Wilkinson 2003, Singleton 1999, Zauner 2005]
- further papers [Gul 2004, Feng 2004, Lu 2004, Wilkinson 2005, Georlette 2004, Jeon 2004, Gong 2004, Zhu 2005, Muerhoff 2004, Feng 2007, Miesel 2007, Korycka-Machala 2007, Poidevin 2006, Blasius 2007, Zhao 2006, Benarroch 2006, Vacek 2008, Li 2008, Pascal 2008, Meier 2008, Dwivedi 2008, Le 2008, Luan 2010, Ignatov 2009, Yutin 2009]
- further papers [Doi 2010, Singh 2010, Mills 2011, Le 2010, Shapiro 2011, Akhoon 2011, He 2011, Jahic 2012, Stokes 2011, Wang 2012, Surivet 2012, Murphy-Benenato 2014, Shrivastava 2012, Jiang 2014, Murphy-Benenato 2015, Pergolizzi 2016, Shapiro 2014, Sorci 2014, Giroux 2015, Korycka-Machala 2017, Chauleau 2016, Konomura 2017, Yadav 2015, Pergolizzi 2015, Hale 2015]
- HB8, wild-type and site-directed mutants: K118R, K118H, K118L, K118P1(CCC), K118P2(CCG), D120E, D120N, D120Y, D120G, D120A, D120V, K294R, K294Q, K294L1(CTG), K2942(CTC), K294P, K294P, R337K, R337Q, R337E, G339A, G339D, G339E, C412A, C412V, C412T, C412M, C415A, C415V, C415T, C415M, C428A, C428T, C433A, C433V, C433T and C433M; Thermus thermophilus [Luo 1996]
- entomopoxvirus; Amsacta moorei entomopoxvirus, Melanoplus sanguinipes [Cao 2002, Sriskanda 2001a]
- one NAD+ and one ATP dependent DNA-ligase, ATP dependent enzyme displays limited activity in nick sealing; Aquifex aeolicus [Cao 2002]
- one NAD+ dependent and two ATP dependent DNA-ligases, only NAD+ dependent enzyme is essential for growth; Bacillus subtilis [Cao 2002]
- second NAD+-dependent ligase LigB, high sequence homology to LigA, lacks zinc binding motif that is found in LigA; Escherichia coli [Sriskanda 2001b]
- strain 595 (lamdagt4 lop11 lig+ S7) with 500fold higher activity than the wild type strain; Escherichia coli [Panasenko 1978]
- strain GR501; Escherichia coli, Escherichia coli DSM 3757 [Lavesa-Curto 2004]
- ligA (O66880); Aquifex aeolicus [Tong 2000]
- ligA (O87703); Geobacillus stearothermophilus [Dwivedi 2008]
- ligA (P15042); Escherichia coli [Nandakumar 2007, Wang 2008, Shuman 2009]
- ligA (P43813); Haemophilus influenzae [Hale 2015]
- ligA (P49421); Rhodothermus marinus [Thorbjarnardottir 1995]
- ligA (P9WNV1); Mycobacterium tuberculosis, Mycobacterium tuberculosis H37Rv [Srivastava 2005, Srivastava 2007, Dube 2008, Dwivedi 2008]
- ligA (Q5GS88); Wolbachia sp. subsp. Brugia malayi, Wolbachia sp. subsp. Brugia malayi TRS [Shrivastava 2015]
- ligA (Q837V6); Enterococcus faecalis [Gajiwala 2004, Tomkinson 2006, Dwivedi 2008, Shuman 2009]
- ligA (Q9AIU7); Staphylococcus aureus [Han 2009]
- ligA (Q9RBF2); Pseudoalteromonas haloplanktis [Georlette 2000]
- ligA (Q9ZHI0); Thermus filiformis [Lee 2000b, Tomkinson 2006, Dwivedi 2008]
- Q9F150; Aquifex pyrophilus [Lim 2001b]

References:
[Engler 1982] Engler, M.J.; Richardson, C.C. DNA ligases (1982), The Enzymes, 3rd Ed. (Boyer, P. D. , ed. ), 15, 3-29.
[Maunders 1993] Maunders, M.J. DNA and RNA ligases (EC 6.5.1.1, EC 6.5.1.2, and EC 6.5.1.3) (1993), Methods Mol. Biol., 16, 213-230.
[Takahashi 1986] Takahashi, M.; Uchida, T. Thermophilic HB8 DNA ligase: effects of polyethylene glycols and polyamines on blunt-end ligation of DNA (1986), J. Biochem., 100, 123-131.
[Hayashi 1985] Hayashi, K.; Nakazawa, M.; Ishizaki, Y.; Hiraoka, N.; Obayashi, A. Stimulation of intermolecular ligation with E. coli DNA ligase by high concentrations of monovalent cations in polyethylene glycol solutions (1985), Nucleic Acids Res., 13, 7979-7992.
[Takahashi 1984] Takahashi, M.; Yamaguchi, E.; Uchida, T. Thermophilic DNA ligase. Purification and properties of the enzyme from Thermus thermophilus HB8 (1984), J. Biol. Chem., 259, 10041-10047.
[Zimmerman 1983] Zimmerman, S.B.; Pheiffer, B.H. Macromolecular crowding allows blunt-end ligation by DNA ligases from rat liver or Escherichia coli (1983), Proc. Natl. Acad. Sci. USA, 80, 5852-5856.
[Higgins 1979] Higgins, N.P.; Cozzarelli, N.R. DNA-joining enzymes: A review (1979), Methods Enzymol., 68, 50-71.
[Shibata 1978] Shibata, T.; Hayase, E.; Ando, T. Simultaneous preparation of a DNA ligase and restriction endonucleases from Bacillus amyloliquefaciens (1978), Agric. Biol. Chem., 42, 1613-1615.
[Panasenko 1978] Panasenko, S.M.; Alazard, R.J.; Lehman, I.R. A simple, three-step procedure for the large scale purification of DNA ligase from a hybrid lysogen constructed in vitro (1978), J. Biol. Chem., 253, 4590-4592.
[Modrich 1973] Modrich, P.; Anraku, Y.; Lehman, I.R. Deoxyribonucleic acid ligase. Isolation and physical characterization of the homogenous enzyme from Escherichia coli (1973), J. Biol. Chem., 248, 7475-7501.
[Nozaki 1997] Nozaki, T.; Masutani, M.; Noda, T.; Saito, D.; Sugiyama, T.; Takato, T.; Wakabayashi, K.; Nakagama, H.; Sugimura, T. Helicobacter pylori extracts exhibit nicotinamide adenine dinucleotide-derived adenylation but not mono(adenosine 5'-diphosphate-ribosyl)ation of DNA ligase (1997), Jpn. J. Cancer Res., 88, 921-924.
[Luo 1996] Luo, J.; Barany, F. Identification of essential residues in Thermus thermophilus DNA ligase (1996), Nucleic Acids Res., 24, 3079-3085.
[Thorbjarnardottir 1995] Thorbjarnardottir, S.H.; Jonsson, Z.O.; Andresson, O.S.; Kristjansson, J.K.; Eggertsson, G.; Palsdottir, A. Cloning sequence analysis of the DNA ligase-encoding gene of Rhodothermus marinus, and overproduction, purification and characterization of two thermophilic DNA ligase (1995), Gene, 161, 1-6.
[Jonsson 1994] Jonsson, Z.O.; Thorbjarnardottir, S.H.; Eggertsson, G.; Palsdottir, A. Sequence of the DNA ligase-encoding gene from thermus scotoductus and conserved motifs in DNA ligases (1994), Gene, 151, 177-180.
[Lee 2000a] Lee, J.Y.; Kim, H.K.; Chang, C.; Eom, S.H.; Hwang, K.Y.; Cho, Y.; Yu, Y.G.; Ryu, S.E.; Kwon, S.T.; Suh, S.W. Crystallization and preliminary x-ray crystallographic analysis of NAD+-dependent DNA ligase from Thermus filiformis (2000), Acta Crystallogr. Sect. D, D56, 357-358.
[Lim 2001a] Lim, J.H.; Choi, J.; Kim, W.; Ahn, B.Y.; Han, Y.S. Mutational analyses of Aquifex pyrophilus DNA ligase define essential domains for self-adenylation and DNA binding activity (2001), Arch. Biochem. Biophys., 388, 253-260.
[Cao 2002] Cao, W. DNA ligases: Structure, function and mechanism (2002), Curr. Org. Chem., 6, 827-839.
[Lee 2000b] Lee, J.Y.; Chang, C.; Song, H.K.; Moon, J.; Yang, J.K.; Kim, H.K.; Kwon, S.T.; Suh, S.W. Crystal structure of NAD+-dependent DNA ligase: modular architecture and functional implications (2000), EMBO J., 19, 1119-1129.
[Georlette 2000] Georlette, D.; Jonsson, Z.O.; Van Petegem, F.; Chessa, J.P.; Van Beeumen, J.; Hubscher, U.; Gerday, C. A DNA ligase from the psychrophile Pseudoalteromonas haloplanktis gives insights into the adaptation of proteins to low temperatures (2000), Eur. J. Biochem., 267, 3502-3512.
[Lim 2001b] Lim, J.H.; Choi, J.; Han, S.J.; Kim, S.H.; Hwang, H.Z.; Jin, D.K.; Ahn, B.Y.; Han, Y.S. Molecular cloning and characterization of thermostable DNA ligase from Aquifex pyrophilus, a hyperthermophilic bacterium (2001), Extremophiles, 5, 161-168.
[Kaczmarek 2001] Kaczmarek, F.S.; Zaniewski, R.P.; Gootz, T.D.; Danley, D.E.; Mansour, M.N.; Griffor, M.; Kamath, A.V.; Cronan, M.; Mueller, J.; Sun, D.; Martin, P.K.; Benton, B.; McDowell, L.; Biek, D.; Schmid, M.B. Cloning and functional characterization of an NAD(+)-dependent DNA ligase from Staphylococcus aureus (2001), J. Bacteriol., 183, 3016-3024.
[Sriskanda 2001a] Sriskanda, V.; Moyer, R.W.; Shuman, S. NAD+-dependent DNA ligase encoded by a eukaryotic virus (2001), J. Biol. Chem., 276, 36100-36109.
[Sriskanda 2002] Sriskanda, V.; Shuman, S. Conserved residues in domain Ia are required for the reaction of Escherichia coli DNA ligase with NAD+ (2002), J. Biol. Chem., 277, 9695-9700.
[Brotz-Oesterhelt 2003] Brotz-Oesterhelt, H.; Knezevic, I.; Bartel, S.; Lampe, T.; Warnecke-Eberz, U.; Ziegelbauer, K.; Habich, D.; Labischinski, H. Specific and potent inhibition of NAD+-dependent DNA ligase by pyridochromanones (2003), J. Biol. Chem., 278, 39435-39442.
[Georlette 2003] Georlette, D.; Blaise, V.; Dohmen, C.; Bouillenne, F.; Damien, B.; Depiereux, E.; Gerday, C.; Uversky, V.N.; Feller, G. Cofactor Binding modulates the conformational stabilities and unfolding patterns of NAD+-dependent DNA ligases from Escherichia coli and Thermus scotoductus (2003), J. Biol. Chem., 278, 49945-49953.
[Timson 1999] Timson, D.J.; Wigley, D.B. Functional domains of an NAD+-dependent DNA ligase (1999), J. Mol. Biol., 285, 73-83.
[Sriskanda 1999] Sriskanda, V.; Schwer, B.; Ho, C.K.; Shuman, S. Mutational analysis of Escherichia coli DNA ligase identifies amino acids required for nick-ligation in vitro and for in vivo complementation of the growth of yeast cells deleted for CDC9 and LIG4 (1999), Nucleic Acids Res., 27, 3953-3963.
[Tong 2000] Tong, J.; Barany, F.; Cao, W. Ligation reaction specificities of an NAD+-dependent DNA ligase from the hyperthermophile Aquifex aeolicus (2000), Nucleic Acids Res., 28, 1447-1454.
[Sriskanda 2001b] Sriskanda, V.; Shuman, S. A second NAD+-dependent DNA ligase (LigB) in Escherichia coli (2001), Nucleic Acids Res., 29, 4930-4934.
[Wilkinson 2003] Wilkinson, A.; Sayer, H.; Bullard, D.; Smith, A.; Day, J.; Kieser, T.; Bowater, R. NAD+-dependent DNA ligases of Mycobacterium tuberculosis and Streptomyces coelicolor (2003), Proteins Struct. Funct. Genet., 51, 321-326.
[Singleton 1999] Singleton, M.R.; Hakansson, K.; Timson, D.J.; Wigley, D.B. Structure of the adenylation domain of an NAD+-dependent DNA ligase (1999), Structure, 7, 35-42.
[Zauner 2005] Zauner, G.; Wang, Y.; Lavesa-Curto, M.; MacDonald, A.; Mayes, A.G.; Bowater, R.P.; Butt, J.N. Tethered DNA hairpins facilitate electrochemical detection of DNA ligation (2005), Analyst, 130, 345-349.
[Gul 2004] Gul, S.; Brown, R.; May, E.; Mazzulla, M.; Smyth, M.G.; Berry, C.; Morby, A.; Powell, D.J. Staphylococcus aureus DNA ligase: characterization of its kinetics of catalysis and development of a high-throughput screening compatible chemiluminescent hybridization protection assay (2004), Biochem. J., 383, 551-559.
[Feng 2004] Feng, H.; Parker, J.M.; Lu, J.; Cao, W. Effects of deletion and site-directed mutations on ligation steps of NAD+-dependent DNA ligase: a biochemical analysis of BRCA1 C-terminal domain (2004), Biochemistry, 43, 12648-12659.
[Lu 2004] Lu, J.; Tong, J.; Feng, H.; Huang, J.; Afonso, C.L.; Rock, D.L.; Barany, F.; Cao, W. Unique ligation properties of eukaryotic NAD+-dependent DNA ligase from Melanoplus sanguinipes entomopoxvirus (2004), Biochim. Biophys. Acta, 1701, 37-48.
[Wilkinson 2005] Wilkinson, A.; Smith, A.; Bullard, D.; Lavesa-Curto, M.; Sayer, H.; Bonner, A.; Hemmings, A.; Bowater, R. Analysis of ligation and DNA binding by Escherichia coli DNA ligase (LigA) (2005), Biochim. Biophys. Acta, 1749, 113-122.
[Georlette 2004] Georlette, D.; Blaise, V.; Bouillenne, F.; Damien, B.; Thorbjarnardottir, S.H.; Depiereux, E.; Gerday, C.; Uversky, V.N.; Feller, G. Adenylation-dependent conformation and unfolding pathways of the NAD+-dependent DNA ligase from the thermophile Thermus scotoductus (2004), Biophys. J., 86, 1089-1104.
[Jeon 2004] Jeon, H.J.; Shin, H.J.; Choi, J.J.; Hoe, H.S.; Kim, H.K.; Suh, S.W.; Kwon, S.T. Mutational analyses of the thermostable NAD+-dependent DNA ligase from Thermus filiformis (2004), FEMS Microbiol. Lett., 237, 111-118.
[Gong 2004] Gong, C.; Martins, A.; Bongiorno, P.; Glickman, M.; Shuman, S. Biochemical and genetic analysis of the four DNA ligases of mycobacteria (2004), J. Biol. Chem., 279, 20594-20606.
[Zhu 2005] Zhu, H.; Shuman, S. Structure-guided mutational analysis of the nucleotidyltransferase domain of Escherichia coli NAD+-dependent DNA ligase (LigA) (2005), J. Biol. Chem., 280, 12137-12144.
[Srivastava 2005] Srivastava, S.K.; Tripathi, R.P.; Ramachandran, R. NAD+-dependent DNA ligase (Rv3014c) from Mycobacterium tuberculosis. Crystal structure of the adenylation domain and identification of novel inhibitors (2005), J. Biol. Chem., 280, 30273-30281.
[Muerhoff 2004] Muerhoff, A.S.; Dawson, G.J.; Desai, S.M. A non-isotopic method for the determination of activity of the thermostable NAD-dependent DNA ligase from Thermus thermophilus HB8 (2004), J. Virol. Methods, 119, 171-176.
[Lavesa-Curto 2004] Lavesa-Curto, M.; Sayer, H.; Bullard, D.; MacDonald, A.; Wilkinson, A.; Smith, A.; Bowater, L.; Hemmings, A.; Bowater, R.P. Characterization of a temperature-sensitive DNA ligase from Escherichia coli (2004), Microbiology, 150, 4171-4180.
[Gajiwala 2004] Gajiwala, K.S.; Pinko, C. Structural rearrangement accompanying NAD+ synthesis within a bacterial DNA ligase crystal (2004), Structure, 12, 1449-1459.
[Feng 2007] Feng, H. Mutational analysis of bacterial NAD+-dependent DNA ligase: role of motif IV in ligation catalysis (2007), Acta Biochim. Biophys. Sin., 39, 608-616.
[Miesel 2007] Miesel, L.; Kravec, C.; Xin, A.T.; McMonagle, P.; Ma, S.; Pichardo, J.; Feld, B.; Barrabee, E.; Palermo, R. A high-throughput assay for the adenylation reaction of bacterial DNA ligase (2007), Anal. Biochem., 366, 9-17.
[Korycka-Machala 2007] Korycka-Machala, M.; Rychta, E.; Brzostek, A.; Sayer, H.R.; Rumijowska-Galewicz, A.; Bowater, R.P.; Dziadek, J. Evaluation of NAD+-dependent DNA ligase of mycobacteria as a potential target for antibiotics (2007), Antimicrob. Agents Chemother., 51, 2888-2897.
[Poidevin 2006] Poidevin, L.; MacNeill, S.A. Biochemical characterisation of LigN, an NAD+-dependent DNA ligase from the halophilic euryarchaeon Haloferax volcanii that displays maximal in vitro activity at high salt concentrations (2006), BMC Mol. Biol., 7, 44.
[Blasius 2007] Blasius, M.; Buob, R.; Shevelev, I.V.; Hubscher, U. Enzymes involved in DNA ligation and end-healing in the radioresistant bacterium Deinococcus radiodurans (2007), BMC Mol. Biol., 8, 69.
[Tomkinson 2006] Tomkinson, A.E.; Vijayakumar, S.; Pascal, J.M.; Ellenberger, T. DNA ligases: Structure, reaction mechanism, and function (2006), Chem. Rev., 106, 687-699.
[Nandakumar 2007] Nandakumar, J.; Nair, P.A.; Shuman, S. Last stop on the road to repair: structure of E. coli DNA ligase bound to nicked DNA-adenylate (2007), Mol. Cell, 26, 257-271.
[Zhao 2006] Zhao, A.; Gray, F.C.; MacNeill, S.A. ATP- and NAD+-dependent DNA ligases share an essential function in the halophilic archaeon Haloferax volcanii (2006), Mol. Microbiol., 59, 743-752.
[Srivastava 2007] Srivastava, S.K.; Dube, D.; Kukshal, V.; Jha, A.K.; Hajela, K.; Ramachandran, R. NAD+-dependent DNA ligase (Rv3014c) from Mycobacterium tuberculosis: novel structure-function relationship and identification of a specific inhibitor (2007), Proteins, 69, 97-111.
[Benarroch 2006] Benarroch, D.; Shuman, S. Characterization of mimivirus NAD+-dependent DNA ligase (2006), Virology, 353, 133-143.
[Vacek 2008] Vacek, J.; Cahova, K.; Palecek, E.; Bullard, D.R.; Lavesa-Curto, M.; Bowater, R.P.; Fojta, M. Label-free electrochemical monitoring of DNA ligase activity (2008), Anal. Chem., 80, 7609-7613.
[Li 2008] Li, J.; Jiang, J.H.; Xu, X.M.; Chu, X.; Jiang, C.; Shen, G.; Yu, R.Q. Simultaneous identification of point mutations via DNA ligase-mediated gold nanoparticle assembly (2008), Analyst, 133, 939-945.
[Pascal 2008] Pascal, J.M. DNA and RNA ligases: structural variations and shared mechanisms (2008), Curr. Opin. Struct. Biol., 18, 96-105.
[Meier 2008] Meier, T.I.; Yan, D.; Peery, R.B.; McAllister, K.A.; Zook, C.; Peng, S.B.; Zhao, G. Identification and characterization of an inhibitor specific to bacterial NAD+-dependent DNA ligases (2008), FEBS J., 275, 5258-5271.
[Wang 2008] Wang, L.K.; Nair, P.A.; Shuman, S. Structure-guided mutational analysis of the OB, HhH, and BRCT domains of Escherichia coli DNA ligase (2008), J. Biol. Chem., 283, 23343-23352.
[Dube 2008] Dube, D.; Kukshal, V.; Srivastava, S.K.; Tripathi, R.P.; Ramachandran, R. NAD+-dependent DNA ligase (Rv3014c) from M. tuberculosis: Strategies for inhibitor design (2008), Med. Chem. Res., 17, 189-198.
[Dwivedi 2008] Dwivedi, N.; Dube, D.; Pandey, J.; Singh, B.; Kukshal, V.; Ramachandran, R.; Tripathi, R.P. NAD+-dependent DNA ligase: a novel target waiting for the right inhibitor (2008), Med. Res. Rev., 28, 545-568.
[Le 2008] Le, D.; Hua, X.; Huang, L.; Gao, G.; Lu, H.; Xu, Z.; Tian, B.; Hua, Y. Biochemical characterization of two DNA ligases from Deinococcus radiodurans (2008), Protein Pept. Lett., 15, 600-605.
[Han 2009] Han, S.; Chang, J.S.; Griffor, M. Structure of the adenylation domain of NAD+-dependent DNA ligase from Staphylococcus aureus (2009), Acta Crystallogr. Sect. F, 65, 1078-1082.
[Luan 2010] Luan, Q.; Xue, Y.; Yao, X.; Lu, W. Hairpin DNA probe based surface plasmon resonance biosensor used for the activity assay of E. coli DNA ligase (2010), Analyst, 135, 414-418.
[Ignatov 2009] Ignatov, K.B.; Kramarov, V.M. DNA ligases from thermophilic bacteria enhance PCR amplification of long DNA sequences (2009), Biochemistry, 74, 557-561.
[Yutin 2009] Yutin, N.; Koonin, E.V. Evolution of DNA ligases of nucleo-cytoplasmic large DNA viruses of eukaryotes: a case of hidden complexity (2009), Biol. Direct, 4, 51.
[Doi 2010] Doi, A.; Pack, S.P.; Makino, K. Comparison of the molecular influences of NO-induced lesions in DNA strands on the reactivity of polynucleotide kinases, DNA ligases and DNA polymerases (2010), J. Biochem., 147, 697-703.
[Shuman 2009] Shuman, S. DNA ligases: progress and prospects (2009), J. Biol. Chem., 284, 17365-17369.
[Singh 2010] Singh, V.; Somvanshi, P. Toward the virtual screening of potential drugs in the homology modeled NAD+ dependent DNA ligase from Mycobacterium tuberculosis (2010), Protein Pept. Lett., 17, 269-276.
[Mills 2011] Mills, S.D.; Eakin, A.E.; Buurman, E.T.; Newman, J.V.; Gao, N.; Huynh, H.; Johnson, K.D.; Lahiri, S.; Shapiro, A.B.; Walkup, G.K.; Yang, W.; Stokes, S.S. Novel bacterial NAD+-dependent DNA ligase inhibitors with broad-spectrum activity and antibacterial efficacy in vivo (2011), Antimicrob. Agents Chemother., 55, 1088-1096.
[Le 2010] Le, Y.; Peng, J.; Pei, J.; Li, H.; Duan, Z.; Shao, W. Properties of an NAD+-dependent DNA ligase from the hyperthermophile Thermotoga maritima and its application in PCR amplification of long DNA fragments (2010), Enzyme Microb. Technol., 46, 113-117.
[Shapiro 2011] Shapiro, A.B.; Eakin, A.E.; Walkup, G.K.; Rivin, O. A high-throughput fluorescence resonance energy transfer-based assay for DNA ligase (2011), J. Biomol. Screen., 16, 486-493.
[Akhoon 2011] Akhoon, B.A.; Gupta, S.K.; Dhaliwal, G.; Srivastava, M.; Gupta, S.K. Virtual screening of specific chemical compounds by exploring E.coli NAD+-dependent DNA ligase as a target for antibacterial drug discovery (2011), J. Mol. Model., 17, 265-273.
[He 2011] He, X.; Ni, X.; Wang, Y.; Wang, K.; Jian, L. Electrochemical detection of nicotinamide adenine dinucleotide based on molecular beacon-like DNA and E. coli DNA ligase (2011), Talanta, 83, 937-942.
[Jahic 2012] Jahic, H.; Liu, C.F.; Thresher, J.; Livchak, S.; Wang, H.; Ehmann, D.E. The kinetic mechanism of S. pneumoniae DNA ligase and inhibition by adenosine-based antibacterial compounds (2012), Biochem. Pharmacol., 84, 654-660.
[Stokes 2011] Stokes, S.S.; Huynh, H.; Gowravaram, M.; Albert, R.; Cavero-Tomas, M.; Chen, B.; Harang, J.; Loch, J.T.; Lu, M.; Mullen, G.B.; Zhao, S.; Liu, C.F.; Mills, S.D. Discovery of bacterial NAD+-dependent DNA ligase inhibitors: optimization of antibacterial activity (2011), Bioorg. Med. Chem. Lett., 21, 4556-4560.
[Wang 2012] Wang, T.; Duncan, L.; Gu, W.; ODowd, H.; Wei, Y.; Perola, E.; Parsons, J.; Gross, C.H.; Moody, C.S.; Arends, S.J.; Charifson, P.S. Design, synthesis and biological evaluation of potent NAD+-dependent DNA ligase inhibitors as potential antibacterial agents. Part 2: 4-amino-pyrido[2,3-d]pyrimidin-5(8H)-ones (2012), Bioorg. Med. Chem. Lett., 22, 3699-3703.
[Surivet 2012] Surivet, J.P.; Lange, R.; Hubschwerlen, C.; Keck, W.; Specklin, J.L.; Ritz, D.; Bur, D.; Locher, H.; Seiler, P.; Strasser, D.S.; Prade, L.; Kohl, C.; Schmitt, C.; Chapoux, G.; Ilhan, E.; Ekambaram, N.; Athanasiou, A.; Knezevic, A.; Sabato, D.; Chambovey, A.; Gaertner, M.; Enderlin, M.; Boehme, M.; Sipp, S.i.p.p.e. Structure-guided design, synthesis and biological evaluation of novel DNA ligase inhibitors with in vitro and in vivo anti-staphylococcal activity (2012), Bioorg. Med. Chem. Lett., 22, 6705-6711.
[Murphy-Benenato 2014] Murphy-Benenato, K.; Wang, H.; McGuire, H.M.; Davis, H.E.; Gao, N.; Prince, D.B.; Jahic, H.; Stokes, S.S.; Boriack-Sjodin, P.A. Identification through structure-based methods of a bacterial NAD(+)-dependent DNA ligase inhibitor that avoids known resistance mutations (2014), Bioorg. Med. Chem. Lett., 24, 360-366.
[Shrivastava 2012] Shrivastava, N.; Nag, J.K.; Misra-Bhattacharya, S. Molecular characterization of NAD+-dependent DNA ligase from Wolbachia endosymbiont of lymphatic filarial parasite Brugia malayi (2012), PLoS ONE, 7, e41113.
[Jiang 2014] Jiang, C.; Kan, Y.Y.; Jiang, J.H.; Yu, R.Q. A simple and highly sensitive DNAzyme-based assay for nicotinamide adenine dinucleotide by ligase-mediated inhibition of strand displacement amplification (2014), Anal. Chim. Acta, 844, 70-74 .
[Shrivastava 2015] Shrivastava, N.; Nag, J.K.; Pandey, J.; Tripathi, R.P.; Shah, P.; Siddiqi, M.I.; Misra-Bhattacharya, S. Homology modeling of NAD+-dependent DNA ligase of the Wolbachia endosymbiont of Brugia malayi and its drug target potential using dispiro-cycloalkanones (2015), Antimicrob. Agents Chemother., 59, 3736-3747 .
[Murphy-Benenato 2015] Murphy-Benenato, K.E.; Gingipalli, L.; Boriack-Sjodin, P.A.; Martinez-Botella, G.; Carcanague, D.; Eyermann, C.J.; Gowravaram, M.; Harang, J.; Hale, M.R.; Ioannidis, G.; Jahic, H.; Johnstone, M.; Kutschke, A.; Laganas, V.A.; Loch, J.T.; Miller, M.D.; Oguto, H.; Patel, S.J. Negishi cross-coupling enabled synthesis of novel NAD+-dependent DNA ligase inhibitors and SAR development (2015), Bioorg. Med. Chem. Lett., 25, 5172-5177 .
[Pergolizzi 2016] Pergolizzi, G.; Wagner, G.K.; Bowater, R.P. Biochemical and structural characterisation of DNA ligases from bacteria and archaea (2016), Biosci. Rep., 36, e00391 .
[Shapiro 2014] Shapiro, A.B. Complete steady-state rate equation for DNA ligase and its use for measuring product kinetic parameters of NAD+-dependent DNA ligase from Haemophilus influenzae (2014), BMC Res. Notes, 7, 287 .
[Sorci 2014] Sorci, L.; Ruggieri, S.; Raffaelli, N. NAD homeostasis in the bacterial response to DNA/RNA damage (2014), DNA Repair, 23, 17-26 .
[Giroux 2015] Giroux, X.; MacNeill, S.A. Inhibiting NAD+-dependent DNA ligase activity with 2-(cyclopentyloxy)-5'-deoxyadenosine (CPOdA) offers a new tool for DNA replication and repair studies in the model archaeon Haloferax volcanii (2015), FEMS Microbiol. Lett., 362, pii: fnv181 .
[Korycka-Machala 2017] Korycka-Machala, M.; Nowosielski, M.; Kuron, A.; Rykowski, S.; Olejniczak, A.; Hoffmann, M.; Dziadek, J. Naphthalimides selectively inhibit the activity of bacterial, replicative DNA ligases and display bactericidal effects against tubercle bacilli (2017), Molecules, 22, pii: E154 .
[Chauleau 2016] Chauleau, M.; Shuman, S. Kinetic mechanism and fidelity of nick sealing by Escherichia coli NAD+-dependent DNA ligase (LigA) (2016), Nucleic Acids Res., 44, 2298-2309 .
[Konomura 2017] Konomura, N.; Arai, N.; Shinohara, T.; Kobayashi, J.; Iwasaki, W.; Ikawa, S.; Kusano, K.; Shibata, T. Rad51 and RecA juxtapose dsDNA ends ready for DNA ligase-catalyzed end-joining under recombinase-suppressive conditions (2017), Nucleic Acids Res., 45, 337-352 .
[Yadav 2015] Yadav, N.; Khanam, T.; Shukla, A.; Rai, N.; Hajela, K.; Ramachandran, R. Tricyclic dihydrobenzoxazepine and tetracyclic indole derivatives can specifically target bacterial DNA ligases and can distinguish them from human DNA ligase I (2015), Org. Biomol. Chem., 13, 5475-5487 .
[Pergolizzi 2015] Pergolizzi, G.; Cominetti, M.M.; Butt, J.N.; Field, R.A.; Bowater, R.P.; Wagner, G.K. Base-modified NAD and AMP derivatives and their activity against bacterial DNA ligases (2015), Org. Biomol. Chem., 13, 6380-6398 .
[Hale 2015] Hale, M.; Brassington, C.; Carcanague, D.; Embrey, K.; Eyermann, C.; Giacobbe, R.; Gingipalli, L.; Gowravaram, M.; Harang, J.; Howard, T.; Ioannidis, G.; Jahic, H.; Kutschke, A.; Laganas, V.; Loch, J.; Miller, M.; Murphy-Benenato, K.; Oguto, H.; Otterbein, L-; Patel, S.J.; Sapiro, A.B.; Boriack-Sjodin, A. From fragments to leads Novel bacterial NAD+-dependent DNA ligase inhibitors (2015), Tetrahedron Lett., 56, 3108-3112 .